EC 2.8.2.14: bile-salt sulfotransferase (BRENDA) (part 3 of 3)

Storage:
- -20°C, (NH4)2SO4 precipitate, stable for several months; Cavia porcellus [Chen 1982]
- -20°C, crude enzyme may be stored for several months without loss of enzyme activity; Rattus norvegicus [Chen 1981]
- -20°C, when stored frozen, activity in enzyme homogenate is preserved for at least 9 months; Rattus norvegicus [Barnes 1982]
- -30°C, ethylene glycol enzyme solution can be stored for at least 3 months without serious decrease in activity; Homo sapiens [Loeoef 1980]
- 4°C, labile; Homo sapiens [Loeoef 1980]
- 4°C, loses about 50% activity in 1 week; Cavia porcellus [Chen 1982]

Cloning:
- expressed in Escherichia coli BL21(DE3) cells; Homo sapiens [Senggunprai 2009]
- expressed in HEK-293 cells; Homo sapiens [Huang 2010]
- expressed in HEK293 cells; Homo sapiens [Huang 2010]
- expression in HepG2 cells or CaCo-2 cells; Homo sapiens, Rattus norvegicus [Echchgadda 2004]
- gene SULT2A1, recombinant expression; Homo sapiens [Bansal 2019]
- gene Sult2a8 is localized to chromosome 7, embedded in a 0.9 Mb region harboring the cluster of Sult2a genes (Sult2a5-Sult2a2-Sult2a1-Sult2a4-Sult2a3-Sult2a6-Sult2a8-Sult2a7), as well as several Sult2a pseudogenes; Mus musculus [Dawson 2017]
- gene Sult2a8, DNA and amino acid sequence determination and analysis, mL-STL cDNAs exhibit multiple 5' termini and skipping of nucleotides, sequence analysis of 12 mL-STL 3'-RACE clones. The mL-STL gene has multiple alternative exonic splicing variants, long and short forms of mL-STL cDNAs. The long-form mL-STL gene is composed of seven exons separated by six introns, with a total gene size of 35902 bp. Recombinant expression of non-tagged and His6-tagged enzyme in Escherichia coli strain BL21(DE3)pLysS, half of the expressed protein is soluble, whereas the remaining protein is misfolded to form inclusion bodies; Mus musculus [Feng 2017]
- gene Sult2a8, DNA and amino acid sequence determination and analysis, sequence comparisons and phylogenetic analysis, recombinant expression of GST-tagged wild-type and mutant enzymes in Escherichia ocli strain BL21; Mus musculus [Shimohira 2018]

Purification:
- Ni-NTA agarose column chromatography; Homo sapiens [Senggunprai 2009]
- partial; Rattus norvegicus [Chen 1977]
- partially; Heterodontus portusjacksoni [Macrides 1994]
- partially, isoenzyme BSS II; Rattus norvegicus [Kane 1991]
- recombinant GST-tagged wild-type and mutant enzymes from Escherichia ocli strain BL21 by glutathione affinity chromatography, the tag is cleaved off by bovine thrombin; Mus musculus [Shimohira 2018]
- recombinant His6-tagged enzyme from Escherichia coli strain BL21(DE3)pLysS by nickel affinity chromatography and gel filtration, to homogeneity; Mus musculus [Feng 2017]

Application:
- medicine (aging does not influence the response to the hormonal and xenobiotic signaling for enzyme Sult2A1 induction); Mus musculus [Seo 2007]
- medicine (assay for bile salt sulfotransferase renders it possible to estimate this enzyme in percutaneous liver biopsy specimens. By application of this technique it will be possible to study this enzyme in patients with various liver diseases); Homo sapiens [Loeoef 1978]

Names used:
- cf. EC 2.8.2.1; Mus musculus [Feng 2017]
- see also EC 2.8.2.2; Homo sapiens [Bansal 2019]
- 3beta-hydroxy-5-cholenoate sulfotransferase; Rattus norvegicus [Kane 1991]
- BAST; Mesocricetus auratus [Barnes 1982]
- BSS; Homo sapiens, Rattus norvegicus [Chen 1985, Obinata 1992]
- BSS I (predominant isoenzyme); Rattus norvegicus [Kane 1991]
- BSS II; Rattus norvegicus [Kane 1991]
- BST 1 (main isoenzyme); Rattus norvegicus [Singer 1992]
- BST 2; Rattus norvegicus [Singer 1992]
- cytosolic sulfotransferase; Homo sapiens [Senggunprai 2009]
- dehydroepiandrosterone sulfotransferase; Homo sapiens, Rattus norvegicus [Chen 2005, Seely 2005, Echchgadda 2004]
- dehydroepiandrosterone-SULT; Homo sapiens [Huang 2010]
- DHEA-SULT; Homo sapiens [Huang 2010]
- hydroxysteroid sulfotransferase; Homo sapiens [Huang 2010]
- mL-STL; Mus musculus [Feng 2017]
- mouse liver-sulfotransferase-like; Mus musculus [Feng 2017]
- steroid-/bile acid-sulfotransferase; Homo sapiens [Echchgadda 2007]
- sulfotransferase; Mus musculus [Shimohira 2018, Feng 2017]
- sulfotransferase 2A1; Homo sapiens [Huang 2010, Bansal 2019]
- SULT2A1; Homo sapiens, Rattus norvegicus [Seely 2005, Stanley 2005, Echchgadda 2004, Echchgadda 2007, Kurogi 2011, Huang 2010, Bansal 2019]
- SULT2A1 (isoform); Homo sapiens [Senggunprai 2009]
- SULT2A8; Mus musculus [Shimohira 2018, Dawson 2017, Feng 2017]

References:
[Chen 1977] Chen, L.J.; Bolt, R.J.; Admirand, W.H. Enzymatic sulfation of bile salts. Partial purification and characterization of an enzyme from rat liver that catalyzes the sulfation of bile salts (1977), Biochim. Biophys. Acta, 480, 219-227.
[Loeoef 1978] Loeoef, L.; Wengle, B. Enzymatic sulphation of bile salts in human liver (1978), Biochim. Biophys. Acta, 530, 451-460.
[Loeoef 1980] Loeoef, L.; Hjerten, S. Partial purification of a human liver sulphotransferase active towards bile salts (1980), Biochim. Biophys. Acta, 617, 192-204.
[Chen 1981] Chen, L.J. Bile salt sulfotransferase (1981), Methods Enzymol., 77, 213-218.
[Barnes 1982] Barnes, S.; Spenney, J.G. Evidence for heterogeneity of hepatic bile salt sulfotransferases in female hamsters and rats (1982), Biochim. Biophys. Acta, 704, 353-360.
[Chen 1982] Chen, L.J. Bile salt sulfotransferase in guinea pig liver (1982), Biochim. Biophys. Acta, 717, 316-321.
[Chen 1985] Chen, L.J.; Segel, I.H. Purification and characterization of bile salt sulfotransferase from human liver (1985), Arch. Biochem. Biophys., 241, 371-379.
[Kane 1991] Kane, R.E.; Chen, L.J. Hepatic bile salt sulfotransferases in the rat: sulfation of 3beta-hydroxy-5-cholenoate during development (1991), J. Ped. Gastroent. Nutri., 12, 260-268.
[Obinata 1992] Obinata, K.; Carlstroem, K.; Hjelte, L.; Strandvik, B. The effect of essential fatty acid deficiency on hepatic bile salt sulfotransferase in rats (1992), J. Steroid Biochem. Mol. Biol., 42, 625-627.
[Singer 1992] Singer, S.S.; Dravis, D.; Henkels, K.; Trulzsch, D.V. Fatty acid binding protein inhibits glycolithocholate sulfation (1992), Biochem. Int., 27, 373-383.
[Macrides 1994] Macrides, T.A.; Faktor, D.A.; Kalafatis, N.; Amiet, R.G Enzymic sulfation of bile salts. Partial purification and characterization of an enzyme from the liver of the shark Heterodontus portusjacksoni that catalyzes the sulfation of the shark bile steroid 5beta-scymnol (1994), Comp. Biochem. Physiol. B, 107, 461-469.
[Chen 2005] Chen, W.T.; Liu, M.C.; Yang, Y.S. Fluorometric assay for alcohol sulfotransferase (2005), Anal. Biochem., 339, 54-60.
[Seely 2005] Seely, J.; Amigh, K.S.; Suzuki, T.; Mayhew, B.; Sasano, H.; Giguere, V.; Laganiere, J.; Carr, B.R.; Rainey, W.E. Transcriptional regulation of dehydroepiandrosterone sulfotransferase (SULT2A1) by estrogen-related receptor alpha (2005), Endocrinology, 146, 3605-3613.
[Stanley 2005] Stanley, E.L.; Hume, R.; Coughtrie, M.W.H. Expression profiling of human fetal cytosolic sulfotransferases involved in steroid and thyroid hormone metabolism and in detoxification (2005), Mol. Cell. Endocrinol., 240, 32-42.
[Echchgadda 2004] Echchgadda, I.; Song, C.S.; Roy, A.K.; Chatterjee, B. Dehydroepiandrosterone sulfotransferase is a target for transcriptional induction by the vitamin D receptor (2004), Mol. Pharmacol., 65, 720-729.
[Seo 2007] Seo, Y.K.; Chung, Y.T.; Kim, S.; Echchgadda, I.; Song, C.S.; Chatterjee, B. Xenobiotic- and vitamin D-responsive induction of the steroid/bile acid-sulfotransferase Sult2A1 in young and old mice: the role of a gene enhancer in the liver chromatin (2007), Gene, 386, 218-223.
[Echchgadda 2007] Echchgadda, I.; Song, C.S.; Oh, T.; Ahmed, M.; De La Cruz, I.J.; Chatterjee, B. The xenobiotic-sensing nuclear receptors pregnane X receptor, constitutive androstane receptor, and orphan nuclear receptor hepatocyte nuclear factor 4alpha in the regulation of human steroid-/bile acid-sulfotransferase (2007), Mol. Endocrinol., 21, 2099-2111.
[Senggunprai 2009] Senggunprai, L.; Yoshinari, K.; Yamazoe, Y. Inhibitory effects of kynurenic acid, a tryptophan metabolite, and its derivatives on cytosolic sulfotransferases (2009), Biochem. J., 422, 455-462.
[Kurogi 2011] Kurogi, K.; Krasowski, M.D.; Injeti, E.; Liu, M.Y.; Williams, F.E.; Sakakibara, Y.; Suiko, M.; Liu, M.C. A comparative study of the sulfation of bile acids and a bile alcohol by the Zebra danio (Danio rerio) and human cytosolic sulfotransferases (SULTs) (2011), J. Steroid Biochem. Mol. Biol., 127, 307-314.
[Huang 2010] Huang, J.; Bathena, S.P.; Tong, J.; Roth, M.; Hagenbuch, B.; Alnouti, Y. Kinetic analysis of bile acid sulfation by stably expressed human sulfotransferase 2A1 (SULT2A1) (2010), Xenobiotica, 40, 184-194.
[Shimohira 2018] Shimohira, T.; Kurogi, K.; Liu, M.C.; Suiko, M.; Sakakibara, Y. The critical role of His48 in mouse cytosolic sulfotransferase SULT2A8 for the 7alpha-hydroxyl sulfation of bile acids (2018), Biosci. Biotechnol. Biochem., 82, 1359-1365 .
[Dawson 2017] Dawson, P.; Setchell, K. Will the real bile acid sulfotransferase please stand up? Identification of Sult2a8 as a major hepatic bile acid sulfonating enzyme in mice1 (2017), J. Lipid Res., 58, 1033-1035 .
[Feng 2017] Feng, L.; Yuen, Y.L.; Xu, J.; Liu, X.; Chan, M.Y.; Wang, K.; Fong, W.P.; Cheung, W.T.; Lee, S.S. Identification and characterization of a novel PPARalpha-regulated and 7alpha-hydroxyl bile acid-preferring cytosolic sulfotransferase mL-STL (Sult2a8) (2017), J. Lipid Res., 58, 1114-1131 .
[Bansal 2019] Bansal, S.; Lau, A.J. Inhibition of human sulfotransferase 2A1-catalyzed sulfonation of lithocholic acid, glycolithocholic acid, and taurolithocholic acid by selective estrogen receptor modulators and various analogs and metabolites (2019), J. Pharmacol. Exp. Ther., 369, 389-405 .